Organism: Bacillus subtilis 168
Source: SubtiWiki functional category

Genes and their functions:
- S1024 (new_2778574_2778790_c)
- S1027 (new_2779165_2779384_c)
- acuB (BSU_29700): unknown
- antE (BSU_25220): unknown
- bstB (BSU_31030): unknown
- bstD (BSU_12410): unknown
- bstE (BSU_26780): unknown
- bstF (BSU_13070): unknown
- bstH (BSU_10800): unknown
- cinA (BSU_16930): unknown
- darA (BSU_00290): adaptation to osmotic stress
- eag (BSU_13650): unknown
- ecsC (BSU_10060): unknown
- khpA (BSU_16000): unknown
- maf (BSU_28050): unknown
- oapB (BSU_01389): unknown
- pipA
- ramA (BSU_04900): inhibition of the SOS response
- ramS (BSU_04880): unknown
- ramT (BSU_04890): inhibition of the SOS response
- skfG (BSU_01970): unknown
- skfH (BSU_01980): unknown
- slp (BSU_14620): unknown
- yaaK: unknown
- yaaL (BSU_00220): unknown
- yaaR (BSU_00300): unknown
- yabD (BSU_00390): unknown
- yabN (BSU_00580): unknown
- yabR (BSU_00630): unknown
- yazA (BSU_00350): unknown
- ybaJ (BSU_01510): unknown
- ybbJ (BSU_01710): unknown
- ybcH (BSU_01870): unknown
- ybcI (BSU_01880): unknown
- ybdG (BSU_01990): unknown
- ybdN (BSU_02040): unknown
- ybdO (BSU_02050): unknown
- ybdZ (BSU_31959): unknown
- ybfA (BSU_02160): unknown
- ybfB (BSU_02170): unknown
- ybfE (BSU_02180): unknown
- ybfF (BSU_02190): unknown
- ybfH (BSU_02210): unknown
- ybfN (BSU_02300): unknown
- ybzI (BSU_02019): unknown
- ycbO (BSU_02580): unknown
- yccF (BSU_02720): unknown
- ycdB (BSU_02790): unknown
- ycdC (BSU_02800): unknown
- ycgA (BSU_03020): unknown
- ycgB (BSU_03030): unknown
- ycnE (BSU_03870): unknown
- ycnL (BSU_03970): unknown
- ycsI (BSU_04070): unknown
- ycxA (BSU_03530): unknown
- ycxB (BSU_03540): unknown
- ycxC (BSU_03550): unknown
- yczC (BSU_02710): unknown
- yczE (BSU_03580): unknown
- yczH (BSU_04020): unknown
- yczI (BSU_04120): unknown
- yczJ (BSU_04130): unknown
- yczK (BSU_02619): unknown
- yczL (BSU_03359): unknown
- yczO (BSU_04039): unknown
- ydaC (BSU_04180): unknown
- ydbA (BSU_04390): unknown
- ydbB (BSU_04410): unknown
- ydbC (BSU_04420): unknown
- ydbI (BSU_04480): unknown
- ydbL (BSU_04510): unknown
- ydcF (BSU_04750): unknown
- ydcG (BSU_04760): unknown
- ydcK (BSU_04790): unknown
- yddF (BSU_04950): unknown
- yddI (BSU_04980): unknown
- yddM (BSU_05030): unknown
- yddQ (BSU_05070): unknown
- yddT (BSU_05100): unknown
- ydeH (BSU_05200): unknown
- ydeI (BSU_05210): unknown
- ydeJ (BSU_05220): unknown
- ydeK (BSU_05230): unknown
- ydeM (BSU_05250): unknown
- ydeN (BSU_05260): unknown
- ydeO (BSU_05280): unknown
- ydfB (BSU_05350): unknown
- ydfC (BSU_05360): unknown
- ydfE (BSU_05380): unknown
- ydfG (BSU_05400): unknown
- ydfK (BSU_05450): unknown
- ydgD (BSU_05590): unknown
- ydhH (BSU_05760): unknown
- ydhI (BSU_05770): unknown
- ydhJ (BSU_05780): unknown
- ydiK (BSU_06000): unknown
- ydiL (BSU_06010): unknown
- ydiM (BSU_06040): unknown
- ydjB (BSU_06120): unknown
- ydjC (BSU_06130): unknown
- ydjJ (BSU_06220): unknown
- ydjN (BSU_06260): unknown
- ydzA (BSU_04240): unknown
- ydzE (BSU_05140): unknown
- ydzH (BSU_05520): unknown
- ydzJ (BSU_06269): unknown
- ydzK (BSU_04359): unknown
- ydzL (BSU_04839): unknown
- ydzM (BSU_05099): unknown
- ydzN (BSU_05109): unknown
- ydzO (BSU_05329): unknown
- ydzP (BSU_05408): unknown
- ydzQ (BSU_05409): unknown
- ydzR (BSU_05529): unknown
- ydzU (BSU_06048): unknown
- ydzX (BSU_06319): unknown
- yeaC (BSU_06330): unknown
- yeaD (BSU_06340): unknown
- yebA (BSU_06350): unknown
- yebD (BSU_06390): unknown
- yebE (BSU_06400): unknown
- yebG (BSU_06410): unknown
- yeeB (BSU_06770): unknown
- yeeC (BSU_06780): unknown
- yeeD (BSU_06790): unknown
- yeeG (BSU_06820): unknown
- yesE (BSU_06870): unknown
- yesF (BSU_06880): unknown
- yesL (BSU_06940): unknown
- yesU (BSU_07030): carbohydrate-binding protein
- yetH (BSU_07160): unknown
- yetK (BSU_07210): unknown
- yetN (BSU_07240): unknown
- yezA (BSU_06800): unknown
- yezD (BSU_07190): unknown
- yezF (BSU_06559): unknown
- yfhB (BSU_08470): unknown
- yfhC (BSU_08480): unknown
- yfhH (BSU_08530): unknown
- yfhJ (BSU_08560): unknown
- yfhP (BSU_08620): unknown
- yfiH (BSU_08270): unknown
- yfiI (BSU_08280): unknown
- yfiQ (BSU_08360): unknown
- yfjA (BSU_08170): unknown
- yfjB (BSU_08160): unknown
- yfjC (BSU_08150): unknown
- yfjD (BSU_08140): unknown
- yfjE (BSU_08130): unknown
- yfjF (BSU_08120): unknown
- yfjM (BSU_08040): unknown
- yfjT (BSU_07970): unknown
- yfkK (BSU_07870): unknown
- yflB (BSU_07735): unknown
- yflD (BSU_07720): unknown
- yflI (BSU_07670): unknown
- yflP (BSU_07600): unknown
- yfmB (BSU_07530): unknown
- yfmG (BSU_07480): unknown
- yfmN (BSU_07410): unknown
- yfmQ (BSU_07380): unknown
- yfzA (BSU_08029): unknown
- ygaB (BSU_08670): control of sporulation
- ygaC (BSU_08680): unknown
- ygaE (BSU_08700): unknown
- ygaJ (BSU_08780): unknown
- ygaN (BSU_08870): unknown
- ygaO (BSU_08890): unknown
- ygxA (BSU_08750): unknown
- ygzA (BSU_08770): unknown
- ygzB (BSU_08740): unknown
- yhaH (BSU_10000): unknown
- yhaI (BSU_09980): unknown
- yhbD (BSU_08940): unknown
- yhbJ (BSU_09000): unknown
- yhcC (BSU_09030): unknown
- yhcD (BSU_09040): unknown
- yhcU (BSU_09220): unknown
- yhcX (BSU_09250): unknown
- yhdJ (BSU_09490): unknown
- yhdX (BSU_09630): unknown
- yheA (BSU_09800): unknown
- yheB (BSU_09790): unknown
- yheE (BSU_09760): unknown
- yheG (BSU_09730): unknown
- yhfC (BSU_10180): unknown
- yhfF (BSU_10210): unknown
- yhfH (BSU_10230): unknown
- yhgB (BSU_10090): unknown
- yhgE (BSU_10160): unknown
- yhjA (BSU_10440): unknown
- yhjC (BSU_10460): unknown
- yhjD (BSU_10470): unknown
- yhjE (BSU_10480): unknown
- yhjN (BSU_10570): unknown
- yhzB (BSU_08900): unknown
- yhzC (BSU_10410): unknown
- yhzD (BSU_09889): unknown
- yhzF (BSU_10009): unknown
- yhzG (BSU_09259): unknown
- yisL (BSU_10760): unknown
- yisQ (BSU_10820): unknown
- yisU (BSU_10870): unknown
- yisX (BSU_10890): unknown
- yitH (BSU_10990): unknown
- yitK (BSU_11020): unknown
- yitL (BSU_11030): unknown
- yitO (BSU_11055): unknown
- yitP (BSU_11070): unknown
- yitR (BSU_11090): unknown
- yitV (BSU_11150): unknown
- yizC (BSU_11139): unknown
- yjaU (BSU_11280): unknown
- yjbK (BSU_11580): unknown
- yjbL (BSU_11590): unknown
- yjcF (BSU_11840): unknown
- yjcH (BSU_11860): unknown
- yjcL (BSU_11900): unknown
- yjcM (BSU_11910): unknown
- yjcN (BSU_11920): unknown
- yjcO (BSU_11930): unknown
- yjcP (BSU_11940): unknown
- yjcQ (BSU_11950): unknown
- yjcR (BSU_11960): unknown
- yjcS (BSU_11970): unknown
- yjdB (BSU_11990): unknown
- yjdF (BSU_12030): unknown
- yjdG (BSU_12040): unknown
- yjdJ (BSU_12070): unknown
- yjfB (BSU_12120): unknown
- yjfC (BSU_12130): unknown
- yjgA (BSU_12140): unknown
- yjhA (BSU_12180): unknown
- yjiA (BSU_12200): unknown
- yjlB (BSU_12270): unknown
- yjlC (BSU_12280): unknown
- yjpA (BSU_12450): unknown
- yjqA (BSU_12470): unknown
- yjzC (BSU_11260): unknown
- yjzD (BSU_11270): unknown
- yjzF (BSU_11928): unknown
- yjzG (BSU_11929): unknown
- yjzH (BSU_12069): unknown
- yjzI (BSU_12229): unknown
- yjzK (BSU_11799): unknown
- ykaA (BSU_12850): unknown
- ykoA (BSU_14420): unknown
- ykoI (BSU_13270): unknown
- ykoJ (BSU_13280): unknown
- ykoL (BSU_13330): unknown
- ykrP (BSU_13520): unknown
- yktA (BSU_14640): unknown
- yktB (BSU_14650): unknown
- yktC (BSU_14670): unknown
- ykuH (BSU_14080): unknown
- ykuI (BSU_14090): unknown
- ykuJ (BSU_14100): unknown
- ykuK (BSU_14110): unknown
- ykuO (BSU_14160): unknown
- ykvA (BSU_13630): unknown
- ykvR (BSU_13800): unknown
- ykvS (BSU_13810): unknown
- ykwD (BSU_13970): unknown
- ykyA: unknown
- ykzB (BSU_13320): unknown
- ykzC (BSU_14680): unknown
- ykzN (BSU_13169): unknown
- ykzO (BSU_13299): unknown
- ykzP (BSU_13509): unknown
- ykzQ (BSU_13789): unknown
- ykzR (BSU_13799): unknown
- ykzS (BSU_13819): unknown
- ykzT (BSU_14009): unknown
- ykzU (BSU_14072): unknown
- ylaA (BSU_14710): unknown
- ylaB (BSU_14720): unknown
- ylaE (BSU_14750): unknown
- ylaF (BSU_14760): unknown
- ylaH (BSU_14780): unknown
- ylaI (BSU_14790): unknown
- ylaL (BSU_14820): unknown
- ylbA (BSU_14940): unknown
- ylbG (BSU_15000): unknown
- ylbN (BSU_15070): accumulation of 23S rRNA
- ylbP (BSU_15100): unknown
- ylmG (BSU_15400): unknown
- ylqD (BSU_16010): unknown
- ylqG (BSU_16070): unknown
- ylxF (BSU_16260): unknown
- ylzH (BSU_15069): unknown
- ymaB (BSU_17400): unknown
- ymaE (BSU_17250): unknown
- ymcC (BSU_17070): unknown
- ymfF (BSU_16845): unknown
- ymzA (BSU_17360): unknown
- ymzC (BSU_17350): unknown
- ymzD (BSU_17060): unknown
- ynaB (BSU_17500): unknown
- ynaC (BSU_17510): unknown
- ynaE (BSU_17530): unknown
- ynaF (BSU_17540): unknown
- ynaG (BSU_17550): unknown
- yncM (BSU_17690): unknown
- yndB (BSU_17730): unknown
- yndG (BSU_17780): unknown
- yndH (BSU_17790): unknown
- yndJ (BSU_17800): unknown
- yndK (BSU_17810): unknown
- yneF (BSU_17910): unknown
- yneJ (BSU_17950): unknown
- yneK (BSU_17960): unknown
- yneQ (BSU_18050): unknown
- yneT (BSU_18080): unknown
- ynfC (BSU_18110): unknown
- ynxB (BSU_17470): unknown
- ynzC (BSU_17880): unknown
- ynzF (BSU_17480): unknown
- ynzG (BSU_17490): unknown
- ynzI (BSU_17559): unknown
- ynzJ (BSU_17678): unknown
- ynzK (BSU_17699): unknown
- yoaK (BSU_18640): unknown
- yoaO (BSU_18680): unknown
- yoaP (BSU_18690): unknown
- yoaS (BSU_18730): unknown
- yoaT (BSU_18750): unknown
- yoaZ (BSU_18790): unknown
- yobA (BSU_18810): unknown
- yobB (BSU_18820): unknown
- yobF (BSU_18890): unknown
- yobI (BSU_18970): unknown
- yobM (BSU_19010): unknown
- yobO (BSU_19030): unknown
- yobR (BSU_19060): unknown
- yobT (BSU_19080): unknown
- yobU (BSU_19090): unknown
- yobV (BSU_19100): unknown
- yocA (BSU_19130): unknown
- yocC (BSU_19160): unknown
- yoeC (BSU_18390): unknown
- yoeD (BSU_18400): unknown
- yogA (BSU_18430): unknown
- yojE (BSU_19480): unknown
- yojF (BSU_19470): unknown
- yojO (BSU_19380): unknown
- yokH (BSU_21590): unknown
- yomL (BSU_21320): unknown
- youB (BSU_21329): unknown
- yoyA (BSU_18979): unknown
- yoyC (BSU_19479): unknown
- yoyD (BSU_19579): unknown
- yozC (BSU_19300): unknown
- yozH (BSU_18860): unknown
- yozI (BSU_18870): unknown
- yozJ (BSU_18900): unknown
- yozM (BSU_18960): unknown
- yozS (BSU_18669): unknown
- yozU (BSU_18819): unknown
- yozV (BSU_18849): unknown
- yozW (BSU_18898): unknown
- yozX (BSU_18899): unknown
- yozY (BSU_18908): unknown
- yozZ (BSU_18909): unknown
- ypbB (BSU_23030): unknown
- ypbD (BSU_23010): unknown
- ypbF (BSU_22990): unknown
- ypbS (BSU_22020): unknown
- ypgR (BSU_21880): unknown
- yphE (BSU_22820): unknown
- yphF (BSU_22810): unknown
- ypiA (BSU_22590): unknown
- ypiF (BSU_22570): unknown
- ypiP (BSU_21850): unknown
- ypjA: unknown
- ypjC (BSU_22510): unknown
- ypjP (BSU_21840): unknown
- ypjQ (BSU_21830): unknown
- ypkP (BSU_21800): unknown
- ypmA (BSU_22390): unknown
- ypmP (BSU_21760): unknown
- ypmR (BSU_21740): unknown
- ypmS (BSU_21730): unknown
- ypmT (BSU_21720): unknown
- ypoC (BSU_22330): unknown
- yppE (BSU_22270): unknown
- yppF (BSU_22260): unknown
- ypsA (BSU_22190): unknown
- ypuB (BSU_23340): unknown
- ypuF (BSU_23230): unknown
- ypzE (BSU_23060): unknown
- ypzF (BSU_22019): unknown
- ypzI (BSU_22869): unknown
- ypzJ (BSU_23328): unknown
- yqeB (BSU_25740): unknown
- yqeD (BSU_25720): unknown
- yqeM (BSU_25610): unknown
- yqeY (BSU_25400): unknown
- yqfO (BSU_25170): unknown
- yqfW (BSU_25090): unknown
- yqgA (BSU_25050): unknown
- yqgB (BSU_25040): unknown
- yqgC (BSU_25030): unknown
- yqgL (BSU_24920): unknown
- yqgM (BSU_24910): unknown
- yqgQ (BSU_24860): unknown
- yqgU (BSU_24820): unknown
- yqgV (BSU_24810): unknown
- yqgW (BSU_24800): unknown
- yqgX (BSU_24790): unknown
- yqgY (BSU_24780): unknown
- yqhL (BSU_24540): unknown
- yqiG (BSU_24210): unknown
- yqiH (BSU_24200): unknown
- yqjA (BSU_23950): unknown
- yqjF (BSU_23900): unknown
- yqjP (BSU_23790): unknown
- yqjT (BSU_23750): unknown
- yqjU (BSU_23740): unknown
- yqjZ (BSU_23680): unknown
- yqkA (BSU_23670): unknown
- yqkB (BSU_23660): unknown
- yqkC (BSU_23650): unknown
- yqkD (BSU_23640): unknown
- yqkE (BSU_23630): unknown
- yqxD (BSU_25230): unknown
- yqzF (BSU_24110): unknown
- yqzH (BSU_23720): unknown
- yqzK (BSU_23519): unknown
- yqzL (BSU_25289): unknown
- yqzM (BSU_25569): unknown
- yraH (BSU_26940): unknown
- yraI (BSU_26930): unknown
- yraJ (BSU_26920): unknown
- yraK (BSU_26910): unknown
- yraL (BSU_26900): unknown
- yrbC (BSU_27820): unknown
- yrdB (BSU_26770): unknown
- yrdC (BSU_26760): unknown
- yrdK (BSU_26680): unknown
- yrdR (BSU_26620): unknown
- yrhC (BSU_27240): unknown
- yrhF (BSU_27210): unknown
- yrhO (BSU_27110): unknown
- yrhP (BSU_27100): unknown
- yrkB (BSU_26570): unknown
- yrkD (BSU_26550): unknown
- yrkE (BSU_26540): unknown
- yrkF (BSU_26530): unknown
- yrkH (BSU_26510): unknown
- yrkI (BSU_26500): unknown
- yrkK (BSU_26480): unknown
- yrkN (BSU_26450): unknown
- yrkO (BSU_26440): unknown
- yrkR (BSU_26410): unknown
- yrkS (BSU_26400): unknown
- yrpD (BSU_26820): unknown
- yrrB (BSU_27490): unknown
- yrvC (BSU_27640): unknown
- yrvD (BSU_27630): unknown
- yrzB (BSU_27380): unknown
- yrzF (BSU_27785): unknown
- yrzH (BSU_27800): unknown
- yrzM (BSU_26558): unknown
- yrzO (BSU_26619): unknown
- yrzP (BSU_27009): unknown
- yrzQ (BSU_27468): unknown
- yrzR (BSU_27469): unknown
- yrzS (BSU_27729): unknown
- yrzT (BSU_27809): unknown
- yscB (BSU_28890): unknown
- ysdA (BSU_28840): unknown
- ysfE (BSU_28700): unknown
- yshB (BSU_28600): unknown
- yshE (BSU_28570): unknown
- yslB (BSU_28460): unknown
- ysmA (BSU_28420): unknown
- ysnB (BSU_28350): unknown
- ysxD (BSU_28180): unknown
- yszA (BSU_28099): unknown
- ytaP (BSU_30250): unknown
- ytbQ (BSU_30180): unknown
- ytcJ (BSU_29550): unknown
- yteS (BSU_30110): unknown
- yteU (BSU_30090): unknown
- ytfP (BSU_30060): unknown
- ytlQ (BSU_29950): unknown
- ytlR (BSU_29940): unknown
- ytmA (BSU_30580): unknown
- ytmB (BSU_30570): unknown
- ytoQ (BSU_29850): unknown
- ytpI (BSU_29260): unknown
- ytrG (BSU_30466): unknown
- ytsP (BSU_29640): unknown
- yttA (BSU_30360): unknown
- ytwF (BSU_30310): unknown
- ytxB (BSU_28970): unknown
- ytzA (BSU_29170): unknown
- ytzB (BSU_29870): unknown
- ytzD (BSU_29430): unknown
- ytzI (BSU_30659): unknown
- ytzJ (BSU_29249): unknown
- ytzK (BSU_29679): unknown
- yuaD (BSU_31040): unknown
- yubF (BSU_31110): unknown
- yueE (BSU_31830): unknown
- yueH (BSU_31780): unknown
- yueI (BSU_31770): unknown
- yufK (BSU_31510): unknown
- yugE (BSU_31430): unknown
- yugI (BSU_31390): unknown
- yugM (BSU_31340): unknown
- yugN (BSU_31330): unknown
- yugP (BSU_31310): unknown
- yuiA (BSU_32090): unknown
- yuiB (BSU_32080): unknown
- yuiD (BSU_32060): unknown
- yukJ (BSU_31945): unknown
- yunD (BSU_32370): unknown
- yunF (BSU_32390): unknown
- yunG (BSU_32400): unknown
- yurQ (BSU_32620): unknown
- yusD (BSU_32760): unknown
- yusF (BSU_32780): unknown
- yusG (BSU_32790): unknown
- yusU (BSU_32930): unknown
- yutD (BSU_32310): unknown
- yutE (BSU_32300): unknown
- yuxK (BSU_31500): unknown
- yuxN (BSU_33030): control of spx stability
- yuzB (BSU_32190): unknown
- yuzD (BSU_32210): unknown
- yuzG (BSU_32120): unknown
- yuzH (BSU_31279): unknown
- yuzI (BSU_31319): unknown
- yuzJ (BSU_32469): unknown
- yuzK (BSU_32719): unknown
- yvaD (BSU_33560): unknown
- yvbG (BSU_33850): unknown
- yvbH (BSU_33860): unknown
- yvbI (BSU_33870): unknown
- yvbJ (BSU_33880): unknown
- yvbK (BSU_33890): unknown
- yvbX (BSU_34020): unknown
- yvcB (BSU_34840): unknown
- yvcD (BSU_34810): unknown
- yvcN (BSU_34730): unknown
- yvcT (BSU_34680): unknown
- yvdC (BSU_34650): unknown
- yvdJ (BSU_34580): unknown
- yveF (BSU_34420): unknown
- yveG (BSU_34410): unknown
- yvfG (BSU_34210): unknown
- yviE (BSU_35390): unknown
- yvjA (BSU_35280): unknown
- yvkN (BSU_35140): unknown
- yvnA (BSU_35050): unknown
- yvoD (BSU_34980): unknown
- yvpB (BSU_34940): unknown
- yvrP (BSU_33280): unknown
- yvsG (BSU_33350): unknown
- yvyE (BSU_35510): unknown
- yvzA (BSU_34830): unknown
- yvzF (BSU_33049): unknown
- yvzJ (BSU_34729): unknown
- ywbE (BSU_38350): unknown
- ywbF (BSU_38340): unknown
- ywbG (BSU_38330): unknown
- ywbH (BSU_38320): unknown
- ywcI (BSU_38080): unknown
- ywdA (BSU_38030): unknown
- ywdD (BSU_38000): unknown
- ywdE (BSU_37990): unknown
- ywdF (BSU_37980): unknown
- ywdI (BSU_37950): unknown
- ywfM (BSU_37630): unknown
- ywfO (BSU_37600): unknown
- ywgA (BSU_37590): unknown
- ywgB (BSU_37580): unknown
- ywhC (BSU_37530): unknown
- ywhD (BSU_37520): unknown
- ywhH (BSU_37480): unknown
- ywhK (BSU_37450): unknown
- ywhL (BSU_37440): unknown
- ywiB (BSU_37340): unknown
- ywiC (BSU_37300): unknown
- ywjB (BSU_37220): unknown
- ywjG (BSU_37140): unknown
- ywkB (BSU_37040): unknown
- ywkD (BSU_37020): unknown
- ywlA (BSU_36980): unknown
- ywlD (BSU_36940): unknown
- ywmC (BSU_36740): unknown
- ywmD (BSU_36730): unknown
- ywnA (BSU_36630): unknown
- ywnB (BSU_36620): unknown
- ywnC (BSU_36610): unknown
- ywnF (BSU_36580): unknown
- ywoB (BSU_36500): unknown
- ywoF (BSU_36460): unknown
- ywpE (BSU_36340): unknown
- ywpF (BSU_36330): unknown
- ywpG (BSU_36320): unknown
- ywqB (BSU_36270): unknown
- ywqG (BSU_36220): unknown
- ywqN (BSU_36150): unknown
- ywqO (BSU_36140): unknown
- ywrD (BSU_36100): unknown
- ywrF (BSU_36080): unknown
- ywsA (BSU_35980): unknown
- ywzB (BSU_36780): unknown
- ywzC (BSU_37610): unknown
- ywzD (BSU_36269): unknown
- ywzE (BSU_36668): unknown
- ywzF (BSU_36669): unknown
- yxaC (BSU_40022): unknown
- yxaI (BSU_39960): unknown
- yxaJ (BSU_39950): unknown
- yxaK (BSU_40021): unknown
- yxbB (BSU_39890): unknown
- yxbC (BSU_39880): unknown
- yxbD (BSU_39870): unknown
- yxcA (BSU_39830): unknown
- yxcD (BSU_39800): unknown
- yxcE (BSU_39790): unknown
- yxeA (BSU_39620): unknown
- yxeC (BSU_39600): unknown
- yxeF (BSU_39570): unknown
- yxeG (BSU_39560): unknown
- yxeJ (BSU_39530): unknown
- yxiB (BSU_39320): unknown
- yxiC (BSU_39310): unknown
- yxiE (BSU_39250): unknown
- yxiF (BSU_39210): unknown
- yxiG (BSU_39190): unknown
- yxiH (BSU_39180): unknown
- yxiI (BSU_39160): unknown
- yxiJ (BSU_39150): unknown
- yxiK (BSU_39140): unknown
- yxiO (BSU_39100): unknown
- yxiP (BSU_39090): unknown
- yxjN (BSU_38890): unknown
- yxkA (BSU_38870): unknown
- yxkC (BSU_38850): unknown
- yxkD (BSU_38840): unknown
- yxkF (BSU_38820): unknown
- yxkH (BSU_38800): unknown
- yxkI (BSU_38780): unknown
- yxnB (BSU_39910): unknown
- yxxB (BSU_39440): unknown
- yxxE (BSU_39280): unknown
- yxxF (BSU_39240): unknown
- yxzC (BSU_39200): unknown
- yxzG (BSU_39170): unknown
- yxzI (BSU_39129): unknown
- yxzJ (BSU_39139): unknown
- yxzL (BSU_39339): unknown
- yyaB (BSU_40980): unknown
- yyaF (BSU_40920): unknown
- yyaJ (BSU_40840): unknown
- yyaK (BSU_40830): unknown
- yyaM (BSU_40810): unknown
- yyaO (BSU_40790): unknown
- yyaP (BSU_40760): unknown
- yyaQ (BSU_40750): unknown
- yyaS (BSU_40730): unknown
- yyaT (BSU_40720): unknown
- yybB (BSU_40700): unknown
- yybC (BSU_40690): unknown
- yybD (BSU_40680): unknown
- yybG (BSU_40650): unknown
- yybH (BSU_40640): unknown
- yybM (BSU_40590): unknown
- yybN (BSU_40580): unknown
- yybS (BSU_40520): unknown
- yycA (BSU_40490): unknown
- yycC (BSU_40470): unknown
- yycE (BSU_40430): unknown
- yycS (BSU_40240): unknown
- yydB (BSU_40220): unknown
- yydC (BSU_40210): unknown
- yydD (BSU_40200): unknown
- yyzF (BSU_40239): unknown
- yyzG (BSU_40259): unknown
- yyzH (BSU_40529): unknown
- yyzI (BSU_40573): unknown
- yyzJ (BSU_40574): unknown
- yyzK (BSU_40578): unknown
- yyzL (BSU_40579): unknown
- yyzM (BSU_40939): unknown
- yyzN (BSU_40139): unknown
- yyzO (BSU_40359): unknown

This is the category Proteins of unknown function

Parent categories: Groups of genes
